MNXR129940: pyranose oxidase

Reaction: 2-Dehydro-D-mannoheptose + H2O2 = D-Mannoheptose + O2
Not balanced or not checked.
Compounds:
- 2-Dehydro-D-mannoheptose (MNXM165892; sabiorkM:25627)
- H2O2 (MNXM732620; chebi:16240), H2O2, charge 0, SMILES [H]OO[H]
- D-Mannoheptose (MNXM167568; sabiorkM:25561), C7H14O7, charge 0, SMILES O=CC(O)C(O)C(O)C(O)C(O)CO
- O2 (MNXM735438; chebi:15379), O2, charge 0, SMILES O=O
EC numbers: 1.1.3.10 (pyranose oxidase)

The same reaction in each source database:
- SABIO-RK 10675: O2 + D-Mannoheptose = H2O2 + 2-Dehydro-D-mannoheptose
